solute carrier family 15, member 5
KEGG ortholog K14639
Symbol: SLC15A5

Functional classification
  KEGG Orthology (KO) > Brite Hierarchies > Protein families: signaling and cellular processes > Transporters
  Transporters > Solute carrier family (SLC) > SLC15: Proton oligopeptide cotransporter

Genes in model organisms
  Homo sapiens (human): SLC15A5
  Mus musculus (house mouse): Slc15a5
  Rattus norvegicus (rat): Slc15a5
  Danio rerio (zebrafish): slc15a5

Cross-references
  GO: 0015333
  TC: 2.A.17.3
